# Cd68
Organism: Mus musculus
Protein name: Macrosialin

Ligands in cell-cell communication lists:
1. S100a8 (Protein S100-A8): listed by ConnectomeDB2025, LIANA mouse consensus; inferred from the human pair; PMID 27312849
2. S100a9 (Protein S100-A9): listed by ConnectomeDB2025, LIANA mouse consensus; inferred from the human pair; PMID 27312849